Subunit: CEP192
Organism: Homo sapiens

Complexes listed under this subunit:
PLK4, TENT5C, CEP192 [PDB; PDB:6w3j]
CEP192-PLK4 complex: PLK4, CEP192 [ComplexPortal, PDB; PMID 14755292; PDB:4n7z, PDB:4N7Z]